HOXC6: innate immunity interactions
Curated in InnateDB. Organism: Homo sapiens.

HOXC6 interacts with JUND (physical association). anti tag coimmunoprecipitation, pancreatic cancer cell line, PMID 18655788